# Smith-McCort dysplasia
KEGG disease H02497
Category: Congenital malformation

Smith-McCort dysplasia (SMC) is a rare autosomal recessive spondylo-epimetaphyseal dysplasia with skeletal features identical to those of Dyggve-Melchior-Clausen disease but with normal intelligence and no microcephaly. SMC has been shown to result from mutations in the DYM gene, which encodes the Golgi protein DYMECLIN. Recently, a missense mutation in RAB33B has been identified in a SMC family. RAB33B is another Golgi protein involved in retrograde transport of Golgi vesicles.

## Genes
  (SMC1) DYM (dymeclin)
  (SMC2) RAB33B (RAB33B, member RAS oncogene family)

## Classification
  Human diseases in ICD-11 classification > 20 Developmental anomalies > Multiple developmental anomalies or syndromes > LD24  Syndromes with skeletal anomalies as a major feature

## Cross-references
  ICD-11: LD24.3
  MeSH: C564589
  OMIM: 607326 615222

## References
  Bayrak IK et al. Dyggve-Melchior-Clausen syndrome without mental retardation (Smith-McCort dysplasia). Diagn Interv Radiol 11:163-5 (2005)
  Dupuis N et al. A novel RAB33B mutation in Smith-McCort dysplasia. Hum Mutat 34:283-6 (2013) doi:10.1002/humu.22235
